SNORA26 (Homo sapiens): relations recorded in Comparative Toxicogenomics Database

SNORA26 is affected by alpha phellandrene [PMID 25075043]; doxorubicin [PMID 29803840]; methylisothiazolinone [PMID 31629900].